ACVR1C: pathway-derived functional interactions
Reactome functional interaction network. Organism: Homo sapiens.

- ACVR1C acts on [catalysis] SMAD2, SMAD3.
- ACVR1C is acted on by [expression control] TCF7L2.
- ACVR1C is functionally linked, without direction, to [same complex, shared input] ACVR2B, GDF1, INHBB, NODAL.
- ACVR1C is functionally linked, without direction, to [same complex] CFC1, CRIPTO.
- ACVR1C is inhibited by (-) [inhibition, same complex, shared input] ACVR2A, INHBA, LEFTY1, LEFTY2.
- ACVR1C is inhibited by (-) [inhibition] CER1, INHA, TGFBR3.